Diagram showing that radioresistance is associated with induction of the autophagy pathway by activation of Beclin and LC3A/B in CaP-RR cells
PI3K/Akt/mTOR pathway inhibitors enhance radiosensitivity in radioresistant prostate cancer cells through inducing apoptosis, reducing autophagy, suppressing NHEJ and HR repair pathways. L Chang, et al. Cell Death Dis. 2014 Oct;5(10):e1437. PMC4237243, F7

Candidate Homo sapiens genes, from OCR of the figure and alias matching: BCL2, MTOR, AKT2, AKT1, AKT3
